MNXR131403: reaction in the MetaNetX namespace

Reaction: Tryptamine 5'-thymidine phosphoramidate (MNXM169351) + H2O (WATER) = thiamine phosphate (MNXM662) + tryptamine (MNXM806)
Not balanced or not checked.
EC numbers: 3

The same reaction in each source database:
- SABIO-RK 12599: H2O + Tryptamine 5'-thymidine phosphoramidate = Thiamine monophosphate + Tryptamine
